Organism: Homo sapiens

Components:
the complex Casein kinase II complex, CSNK2A2 variant (CPX-2428)
PCGF3 (Polycomb group RING finger protein 3, UniProt Q3KNV8)
YAF2 (YY1-associated factor 2, UniProt Q8IY57)
AUTS2 (Autism susceptibility gene 2 protein, UniProt Q8WXX7)
RNF2 (E3 ubiquitin-protein ligase RING2, UniProt Q99496)

All protein subunits: AUTS2, CSNK2A2, CSNK2B, PCGF3, RNF2, YAF2
EC: 2.7.11.1
Rhea reactions: RHEA:17989, RHEA:46608
Evidence: biological system reconstruction evidence based on inference from background scientific knowledge used in manual assertion (ECO:0005547)
References: PMID 22325352, PMID 25519132, PMID 33202645, PMID 35431798

Complex: Non-canonical polycomb repressive complex 1.3, RING2-YAF2-CKIIA2 variant
Complex Portal accession: CPX-2296
Also called: ncPRC1.4 complex; Non-canonical PRC1 complex

Acts as a transcriptional activator. Lacks ubiquitin ligase activity due to the inhibitory phosphorylation of RNF2 at serine 168 by casein kinase 2. The neuronal transcription factor AUTS2, recruits the EP300 transcriptional co-activator to promote gene activation.

Properties: The RNF2 and PCGF component associate through extensive contacts between partially hydrophilic surfaces of their RING fingers, forming a heterodimeric RING ubiquitin ligase.

Gene Ontology: chromatin (GO:0000785); heterochromatin formation (GO:0031507); PRC1 complex (GO:0035102); positive regulation of DNA-templated transcription (GO:0045893)